Diagram of hedgehog (Hh) signaling in mammalian cells
Targeting hedgehog signaling in cancer: research and clinical developments. Jingwu Xie, et al. Onco Targets Ther. 2013;6:1425-1435. PMC3797650, F1

A diagram of hedgehog (Hh) signaling in mammalian cells. Smoothened (SMO) is the key signal transducer of the Hh pathway. In the absence of the Hh ligands, Hh receptor patched (PTC) is thought to be localized in the cilium to inhibit SMO signaling. Coreceptors of Hh include CDO (cell adhesion molecule-related/down regulated by oncogenes), brother of CDO (BOC), Gas1, glypican 3, (GPC3), and GPC5. Wnt inhibitory factor-1 (WIF1) can also regulate Hh signaling through association with CDO, BOC, or GPC5. Gli molecules are processed with the help of suppressor of fused (SuFu)/KIF7, β-TRCP molecules into repressor forms, which turn off the Hh signaling pathway. Other negative regulators of Gli molecules include Rab23, protein kinase A (PKA), SuFu, tumor suppressor sucrose nonfermenting 5 (SNF5), Culin 3 (Cul3), and itchy E3 ubiquitin ligase (Itch) through regulation Gli protein modifications, nuclear–cytoplasm shuttling, as well as transcriptional activities. In the presence of Hh, PTC is thought to be shuttled out of cilium and is unable to inhibit SMO. The ciliary localization of SMO is thought to require β-arrestin 2 (βArr2), and G protein coupled receptor kinase 2 (GRK2). Hh reception promotes SMO conformational changes to form dimers. Gli molecules are now processed to active forms (GliA), which will activate the Hh target genes. This process can be inhibited by KIF7 and SuFu. Protein kinase C isoform ι/λ0 (PKCι/λ) is known to positively regulate Gli transcriptional activity. Positive regulators are in red, negative regulators are in blue, and target genes are in pink. KIF7 can function (in black) as a negative regulator or a positive regulator. The interacting pathways with the Hh pathway are in green. Although the role of cilium for Hh signaling during embryonic development is well established, cancer cells generally lack cilia. It has been demonstrated that lack of cilia prevents development of basal cell carcinomas in mice. It is not clear whether this is true for all other types of Hh signaling-associated cancer.Abbreviations: EGF, epidermal growth factor; EMT, epithelial–mesenchymal transition; IGF, insulin-like growth factor; PDGF, platelet-derived growth factor; TGFβ, transforming growth factor β; VEGF, vascular endothelial growth factor; GDC0449, synthetic small molecules targeting at SMO signaling; BMS833932, synthetic small molecules targeting at SMO signaling; LY2940680 synthetic small molecules targeting at SMO signaling; SAG, smoothened agonist; MDM2, Mouse double minute 2 homolog; PI3K, Phosphatidylinositide 3-kinases; AKT, homolog of viral oncogene v-AKT; MEK, MAPK or ERK kinase; Stat3, signal transducer and activator of transcription 3; Wnt wingless homolog; ABCG2, ATP-binding cassette sub-family G member 2; BCL2, B-cell lymphoma 2; bTRCP, beta-transducin repeat containing protein.

Possible Homo sapiens genes, matched automatically to the figure's text: MDM2, SAG, NRP1, SUFU, KIF7, RAB23, EGF, WIF1, BOC, GPC3, CUL3, ITCH, STAT3, BMI1, CCND1, BCL2, ABCG2, GRK2, SMO
